# CEP152
Organism: Homo sapiens

Complexes listed under this subunit:
1. CEP152 x4 [PDB; PDB:6csv]
2. CEP152 x2, CEP63 x2 [PDB, hu.MAP, hu.MAP3; PDB:6csu]